Srfbp1: innate immunity interactions
Curated in InnateDB. Organism: Mus musculus.

- Srfbp1 physically interacts with Stat3 (physical interaction; Srfbp1 dna). chromatin immunoprecipitation assays, fibroblast, embryonic fibroblast cell line, PMID 18065416